Enzyme: dihydroorotate dehydrogenase (fumarate)
EC 1.3.98.1
Class: Oxidoreductases > Acting on the CH-CH group of donors > With other, known, physiological acceptors
Systematic name: (S)-dihydroorotate:fumarate oxidoreductase
Also called: DHOdehase (ambiguous); dihydroorotate dehydrogenase (ambiguous); dihydoorotic acid dehydrogenase (ambiguous); DHOD (ambiguous); DHODase (ambiguous); dihydroorotate oxidase; pyr4 (gene name)

Reaction
  (S)-dihydroorotate + fumarate = orotate + succinate

Reactions in KEGG
  (S)-Dihydroorotate + Fumarate <=> Orotate + Succinate (R01867)

Substrates
  (S)-dihydroorotate; fumarate

Products
  orotate; succinate

Pathways
  Pyrimidine metabolism (map00240)
  Metabolic pathways (map01100)

Comment
  Binds FMN. The reaction, which takes place in the cytosol, is the only redox reaction in the de novo biosynthesis of pyrimidine nucleotides. Molecular oxygen can replace fumarate in vitro. Other class 1 dihydroorotate dehydrogenases use either NAD+ (EC 1.3.1.14) or NADP+ (EC 1.3.1.15) as electron acceptor. The membrane bound class 2 dihydroorotate dehydrogenase (EC 1.3.5.2) uses quinone as electron acceptor.

Orthologs
  dihydroorotate dehydrogenase (fumarate) (pyrD, K00226): budding yeast URA1

History
  EC 1.3.98.1 created 1961 as EC 1.3.3.1, transferred 2011 to EC 1.3.98.1

References
  Bjornberg O et al. Active site of dihydroorotate dehydrogenase A from Lactococcus lactis investigated by chemical modification and mutagenesis. Biochemistry 36:16197-205 (1997) PMID:9405053
  Rowland P et al. The crystal structure of Lactococcus lactis dihydroorotate dehydrogenase A complexed with the enzyme reaction product throws light on its enzymatic function. Protein Sci 7:1269-79 (1998) PMID:9655329
  Norager S et al. Lactococcus lactis dihydroorotate dehydrogenase A mutants reveal important facets of the enzymatic function. J Biol Chem 278:28812-22 (2003) PMID:12732650
  Zameitat E et al. Dihydroorotate dehydrogenase from Saccharomyces cerevisiae: spectroscopic investigations with the recombinant enzyme throw light on catalytic properties and metabolism of fumarate analogues. FEMS Yeast Res 7:897-904 (2007) PMID:17617217
  Inaoka DK et al. Structures of Trypanosoma cruzi dihydroorotate dehydrogenase complexed with substrates and products: atomic resolution insights into mechanisms of dihydroorotate oxidation and fumarate reduction. Biochemistry 47:10881-91 (2008) PMID:18808149
  Cheleski J et al. Kinetic mechanism and catalysis of Trypanosoma cruzi dihydroorotate dehydrogenase enzyme evaluated by isothermal titration calorimetry. Anal Biochem 399:13-22 (2010) PMID:19932077
